Automatic matches of the figure's words to Homo sapiens gene names (unchecked): ISYNA1, GALT, GALK1, VCAN, GALE

Caption: The galactose metabolic pathway is linked to uridine nucleotide and inositol metabolism.
Paper: ARHI: A new target of galactose toxicity in Classic Galactosemia. K Lai, et al. Biosci Hypotheses. ;1(5):263-271. PMC2613282, F1
Pathway figure: The galactose metabolic pathway is linked to uridine nucleotide and inositol metabolism
